Regulon: AraR regulon
Organism: Bacteroides dorei DSM 17855
Source: RegPrecise 3
Regulator type: Transcription factor
Regulation mode: repressor
Size: 6 genes in 1 operons
Method: comparative genomics reconstruction; positions are relative to the first gene's start codon
Biological process: Arabinose utilization
Effector: Arabinose
Regulator family: NrtR
Regulator locus tag: BACDOR_03632
Regulog: AraR - Bacteroidaceae

Regulated operons:
- araM-araP-araR-araD-araA-araB. Sites: AAAGTGTAGGAAATACACTTT at -122 (score 5.2); ATAGTGTTACTTTTACACCCA at -59 (score 5.6). Genes: araM (BACDOR_03634): L-arabinose mutarotase; araP (BACDOR_03633): Predicted sodium-dependent arabinose transporter, MFS family; araR (BACDOR_03632): Transcriptional regulator for arabinose utilization, NrtR family; araD (BACDOR_03631): L-ribulose-5-phosphate 4-epimerase (EC 5.1.3.4); araA (BACDOR_03630): L-arabinose isomerase (EC 5.3.1.4); araB (BACDOR_03629): Ribulokinase (EC 2.7.1.16).
